Progestins
Canis lupus familiaris, Comparative Toxicogenomics Database, MeSH D011372

Progestins results in increased expression of mRNA:
- ABCB1, ACSL6, ADAMTS7, ADORA1, AP2B1, ASNS, ASS1, CA2, CALM3, CBR3, CCT2, DMKN, DPP10, ENOPH1, GK, GNL2, HNRNPD, HSP90AA1, HSPD1, KPNA1, LMO4, NCOA7, NME1, NNT, NPM1, NPY, PCNA, PDZK1, PHLDA1, PSAT1, RAN, RNASEH2B, SNRPB2, SRSF5, SSR1, STMN1, TKT, TRIM2, USP9X (PMID 19609016)

Progestins results in decreased expression of mRNA:
- ACOX2, ACTA2, AHNAK, AKAP8, ARHGDIB, CCL21, CETN2, CRIP1, CTSC, DCN, ECSCR, EIF4EBP1, FANCA, FBLN2, FBN1, FHL1, FOS, GSN, HSD11B1, HSPB8, JAM2, MTMR10, NCOR1, NET1, PDLIM3, PECAM1, PFDN5, RAMP2, RELN, ROBO3, S1PR1, SELENOP, THBD, TIMP2, TIMP3, TSC22D3, UBR4, VIM (PMID 19609016)

Progestins results in increased expression of:
- GH1 (PMID 8751273)
